Kinetic measurements of one enzymatic reaction
Arabidopsis thaliana: polar-amino-acid-transporting ATPase (EC 7.4.2.1).
  - forward direction; rate law Michaelis-Menten; recombinant; pH 4.5, 30 °C; Km(L-Aspartate) 0.000774 M, concentration(L-Aspartate) 1e-06 to 0.01 M, Vmax 1.073e-08 mol s^-1 g^-1
  - forward direction; rate law Michaelis-Menten; recombinant; pH 4.5, 30 °C; Km(L-Aspartate) 0.000248 M, Vmax 5.7e-09 mol s^-1 g^-1, concentration(L-Aspartate) 1e-06 to 0.01 M
Arabidopsis thaliana: polar-amino-acid-transporting ATPase (EC 7.4.2.1), AAP8 (O80592). Source: High affinity amino acid transporters specifically expressed in xylem parenchyma and developing seeds of Arabidopsis (PMID 12244056).
  - forward direction; rate law Michaelis-Menten; recombinant; pH 4.5, 30 °C; Km(L-Aspartate) 0.000444 M, concentration(L-Aspartate) 1e-06 to 0.01 M, Vmax 2.833e-08 mol s^-1 g^-1

Reaction: ATP + H2O + L-Aspartate <-> ADP + Phosphate + L-Aspartate (SABIO-RK)